EC 2.7.10.2: non-specific protein-tyrosine kinase (BRENDA) (part 23 of 31)

Crystal structure (continued):
- in complex with inhibitor 4-[4-([[3-tert-butyl-1-(quinolin-6-yl)-1H-pyrazol-5-yl]carbamoyl]amino)-3-fluorophenoxy]-N-methylpyridine-2-carboxamide; Homo sapiens [Chan 2011]
- inhibitor bosutinib bound to the kinase domain of isoform Abl, to 2.4 A resolution. Two distinct chemical compounds are currently being sold under the name bosutinib, spectroscopic and structural characterizations of both Structure reveals that similar inhibitors that lack a nitrile moiety could be effective against the common T315I mutant; Homo sapiens [Levinson 2012]
- purified recombinant detagged JAK2 kinase domain bound to inhibitor CMP6, hanging drop vapour diffusion method, 20°C, mixing of equal volumes of protein solution, containing 10 mg/ml protein in 20 mM Tris, pH 8.5, 250 mM NaCl, and 1 mM DTT, and reservoir solution, containing 28% PEG 4000, 0.2 M ammonium acetate, and 0.1 M citrate, pH 6.0, 1-3 days, X-ray diffraction structure determination and analysis at 2.0 A; Homo sapiens [Lucet 2006]
- purified recombinant His- and FLAG-tagged catalytic domain of Fes, hanging drop vapour diffusion method, 0.002 ml of 10 mg/ml protein solution, phosphate buffered saline, pH 7.4, is mixed with 0.002 ml reservoir solution and equilibrated against 0.4 ml reservoir solution containing 1.6 M magnesium sulfate and 0.1 M MES pH 6.5, 27°C, X-ray diffraction structure determination and analysis at 3.9 A resolution; Homo sapiens [Gnemmi 2007]
- purified recombinant His-tagged residues 1-531 of splicing variant c-Abl 1b D382N mutant, hanging drop vapor diffusion method, 0.6 ml protein solution mixed with 0.6 ml reservoir solution, in 20% PEG 10000 and 0.1 M HEPES buffer, pH 7.5, at 20ºC, X-ray diffraction structure determination and analysis at 2.27 A resolution, small-angle X-ray scattering data collection and analysis; Homo sapiens [Nagar 2006]
- solution structure; Homo sapiens [Morton 1996]
- solution structure of the C-terminal SH2 domain of the human tyrosine kinase Syk complexed with a phosphotyrosine pentapeptide; Homo sapiens [Narula 1995]
- solution structure of the human Hck SH3 domain; Homo sapiens [Horita 1998]
- solution structure of the human pp60c-src SH2 domain complexed with a phosphorylated tyrosine pentapeptide; Homo sapiens [Xu 1995]
- structure of a large fragment of the c-Src tyrosine kinase, comprising the regulatory and kinase domains and the carboxy-terminal tall, has been determined at 1.7 A resolution in a closed, inactive state; Homo sapiens [Xu 1997]
- the C-terminal kinase domain of Escherichia coli Tyr kinase Etk is solved at 2.5 A resolution; Escherichia coli [Lee 2008a]
- the crystal structure of a Btk fragment consisting of the PH domain and the Btk motif in complex with dibutylyl-phosphatidylinositol-3,4,5-triphosphate is determined; Homo sapiens [Murayama 2008]
- the crystal structures of the kinase domain of Lyn are determined in complex with three different inhibitors, AMP-PNP, 4-amino-5-(4-chlorophenyl)-7-(t-butyl)pyrazolo[3,4-d]pyrimidine and dasatinib, as well as the non-liganded form of the enzyme, at 2.5 to 2.7 A resolution; Mus musculus [Williams 2009]
- wild-type and mutant Abl tyrosine kinase SH3 domains complexed with the high-affinity peptide p41 APSYSPPPPP, 8 mg/ml protein in 50 mM glycine buffer, pH 3.0, mixed in a molar protein:ligand ratio of 1:2 with lyophilized p41, method development with different precipitant solutions, optimally at pH 7.0, X-ray diffraction structure determination and analysis at 1.75 A resolution, molecular replacement; Abelson leukaemia virus [Camara-Artigas 2007]

Cloning:
- abl gene is highly conserved through evolution; Drosophila melanogaster [Henkemeyer 1988]
- analysis of c-fes cDNA; Homo sapiens [Alcalay 1990]
- analysis of cDNAs of the proto-oncogene c-src; Gallus gallus [Dorai 1991]
- application of the polymerase chain reaction to cloning; Mus musculus [Wilks 1989a]
- blk gene is mapped to chromosome 8 at p22-23; Homo sapiens [Drebin 1995, Islam 1995]
- Btk, DNA and amino acid sequence determination of wild-type and mutant enzymes; Homo sapiens [Lopez-Herrera 2007]
- c-yes cDNA clones are obtained from poly(A)+ RNA of human embryo fibroblasts; Homo sapiens [Sukegawa 1987]
- catalytic domain Src including the C-terminal tail Src-CD, expressed in Schizosaccharomyces pombe; Gallus gallus [Weijland 1996]
- cDNAs encoding two forms of the LYN protein tyrosine kinase, expressed in rat mast cells and human myeloid cells; Homo sapiens [Rider 1994]
- characterization of cDNA clones for the gene HTK16; Hydra vulgaris [Chan 1994b]
- cloning of the cDNA for the deleted syk kinase homologous to ZAP-70 from basophilic leukemia cell line KU812, two different sized cDNA clones of syk, Syk11 and Syk41. Reverse transcribed polymerase chain reaction targeting this region shows that both forms of the polyA RNA are expressed in Jurkat cells, human peripheral leukocytes and also KU812 cells, the inserted form is dominant; Homo sapiens [Yagi 1994]
- co-expression of EGFR and Abl in COS-7 cell surface, expression in HEK-293 cells; Homo sapiens [Tanos 2006]
- complete nucleotide sequence of a human DNA fragment of approximately 13 kbp, which contains the entire v-fes/fps cellular homolog; Homo sapiens [Alcalay 1990]
- constitutive expression of Brk in a large proportion of cutaneous T-cell lymphomas and other transformed T- and B-cell populations, e.g. Jurkat or JB6 cells. The kinase is expressed in the nuclear localization and activated state, subcellular localization study, overview; Homo sapiens [Kasprzycka 2006]
- COS cells transfected with a Bmx expression vector and NIH3T3 cells expressing a Bmx retrovirus contain a tyrosyl phosphorylated Bmx polypeptide; Homo sapiens [Tamagnone 1994]
- delivery of active Lck into L929 cells and overexpression of GFP-tagged Y505FLck do not decrease recombinant Kv1.3 currents, on the contrary, activation of endogenous src kinases increase wild-type Kv1.3 currents in T lymphocytes, overview; Homo sapiens [Szigligeti 2006]
- determination of the entire nucleotide sequence of the molecularly cloned DNA of Fujinami sarcoma virus; Fujinami sarcoma virus [Shibuya 1982]
- expressed in Ba/F3 cells; Homo sapiens [Lee 2009b]
- expressed in Escherichia coli BL21-Codon-Plus(DE3) cells; Homo sapiens [Wu 2015]
- expressed in Sf9 insect cells; Homo sapiens [Badger 2016]
- expressed in Spodoptera frugiperda (Sf9) cells; Monosiga brevicollis [Aleem 2015]
- expression in COS cells; Mus musculus, Rattus norvegicus, Homo sapiens [Stanley 1991, Rowley 1995, Suzuki 1994c, Toshima 1995]
- expression in Escherichia coli; Mus musculus, Arabidopsis thaliana, Homo sapiens [Vasioukhin 1995, Hirayama 1992, Sithanandam 1990, Yang 2010, Levinson 2012]
- expression in Sf9 cell; Homo sapiens [Chan 2011]
- expression in U2O2 cells and in Saos2 cells, quantitative expression analysis; Homo sapiens [Jing 2007]
- expression in yeast; Xenopus laevis [Steele 1989b]
- expression of Abl in NIH 3T3 cells and in HEK-293 cells; Mus musculus [Sirvent 2007]
- expression of activated allele of Fes tyrosine kinase, Fesact, encoded by c-fps/es proto-oncogene, in factor-dependent 32D cells preventing their apoptotic death after interleukin-3 removal followd by granulocytic differentiation, factor dependency remains for proliferation, overview; Homo sapiens [Kim 2003a]
- expression of active Src in Escherichia coli strain BL21(DE3) is difficult and ineffective due to toxicity caused by Src kinase activity, effective expression of inactive mutants, e.g. of K295M, is possible, overview; Homo sapiens [Kemble 2006]
- expression of c-Yes domains U and SH3 as GST-fusion proteins in Escherichia coli strain DH5alpha; Danio rerio [Tsai 2005]
- expression of Chk as soluble dual affinity tag fusion protein, with a GST-tag at the N-terminus and a Strep-tag at the C-terminus, in Escherichia coli strain DH5alpha; Homo sapiens [Ayrapetov 2003]
- expression of GST-tagged active full-length fyn and GST-tagged fyn fragments in HEK-293 cells; Homo sapiens [Tang 2007]
- expression of Hck mutant K267M and Lyn mutant K274M in Spodoptera frugiperda Sf9 cells using the baculovirus transfection system; Homo sapiens [Chong 2006]
- expression of His-tagged residues 1-531 of splicing variant c-Abl 1b D382N mutant in Escherichia coli strain BL21(DE3); Homo sapiens [Nagar 2006]
- expression of His-tagged Src kinase in Spodoptera frugiperda Sf9 cells via baculovirus infection system; Homo sapiens [Puder 2005]
- expression of JAK2 kinase domain, comprisine residues 835-1132, as GST-fusion protein in Spodoptera frugiperda Sf9 cells using baculovirus transfection system; Homo sapiens [Lucet 2006]
- expression of SFKs Hck, Fyn, Lck, and Yes in human 293T cells, expression of N-terminally His-tagged Hck in Spodoptera frugiperda Sf9 cells via baculovirus infection system; Mus musculus [Meyn 2005]
- expression of SH1, SH2, SH3 domains of isoform ABL, containing residues 65534; Homo sapiens [Hill 2011]
- expression of SH3 domains of Tec tyrosine kinase family members in Escherichia coli strain XL-1 Blue as GST-fusion proteins, expression of His-tagged SH3 domain from Btk in Spodoptera frugiperda Sf9 cells using a baculovirus expression system, overview; Homo sapiens [Nore 2003]
- expression of the catalytic domain as two different recombinant fusion proteins in Escherichia coli; Arabidopsis thaliana [Horn 1994]
- expression of untagged or GFP-fusion wild-type and L145P mutant c-Fes tyrosine kinase in COS-7 cells, coexpression with a Src family kinase or activation via coiled-coil mutation L145P lead to c-Fes colocalization with microtubules in the cytoplasm of COS-7 cells; Homo sapiens [Laurent 2004]
- expression of VSV-tagged wild-type Syk and catalytically inactive mutant Syk K- in MCF-10A cells; Homo sapiens [Ruschel 2004]
- expression of wild-type and mutant Csk in Escherichia coli strain DH5 alpha; Homo sapiens [Lee 2006]
- expression of wild-type and mutant Csk in Escherichia coli strain DH5alpha; Homo sapiens [Lee 2003]
- expression of wild-type and mutant GST-fusion Csk proteins; Homo sapiens [Lin 2005a]
- expression of wild-type and mutant His-tagged Csk in Escherichia coli strain BL21(DE3); Homo sapiens [Lin 2003]
- expression of wild-type and mutant human brain-type Fyns in a two-hybrid system in yeast cells with human or mouse TCGAP, wild-type and mutant, overview, expression of wild-type and mutant enzymes in HEK-293T cells and in PC12 cells; Homo sapiens [Liu 2006]
- expression of wild-type and mutant JAK2; Homo sapiens [Rider 2007]
- expression of wild-type and N114A mutant SH3 domain in Escherichia coli strain BL21 (DE3); Abelson leukaemia virus [Camara-Artigas 2007]
- expression of wild-type Fyn and mutant enzymes in murine NIH3T3 fibroblasts; Homo sapiens [Xu 2007]
- expression of wild-type Fyn and SH3domain-lacking enzyme in TsA-201 cells using the pCMV5 vector; Homo sapiens [Beacham 2007]
- expression of wild-type Lck in Y394F Lck mutant cells; Homo sapiens [Mahabeleshwar 2003a]
- feline sarcoma oncogene, c-fps/fes, located at chromosome 15q25-qter, expression of a 281 amino acid sequence fragment as His-Fes-CR-FLAG in Escherichia coli strain M15pREP4; Homo sapiens [Gnemmi 2007]
- for transfection of DT40 lymphoma cells; Homo sapiens [Perez de Diego 2008]
- for transfection of HEK-293T cells; Homo sapiens [Amanchy 2008]
- four new activin receptor isoforms; Mus musculus [Attisano 1992]
- full-length Syk is cloned into pFastBac HTb with an N-terminal 6-histidine tag and rTEV protease cleavage site, Syk protein is expressed in SF9 insect cells; Homo sapiens [Li 2009]
- Fyn subcloning in Escherichia coli strain DH5alpha, transient functional expression of lymphocyte-specific kinase Fyn in Saccharomyces cerevisiae FY250 leading to tyrosine phosphorylation of co-expressed kinase substrate fused to DNA via LexA, two-hybrid and tribrid system with Grb2-SH2 domain coexpression, overview; Homo sapiens [Clark 2005]
- gene ALK is fused to several other genes, NPM, TPM3, TPM4, TFG, ATIC, CLTC, MSN, ALO17, and the non-muscle myosin heavy chain gene MYH9, resulting in expression of chimeric ALK transcripts translated into fusion proteins with tyrosine kinase activity and oncogenic properties, DNA sequence determination and analysis of ALK-MYH9 fusion gene; Homo sapiens [Lamant 2003]
- gene syn identified in the human genome on chromosome 6 and characterized by molecular cloning; Homo sapiens [Semba 1986]
- genes wzc and etk, expression of wild-type and mutant enzymes in strain W3110; Escherichia coli K-12 [Lacour 2006]
- genetic analysis of mutations causing cell cycle deregulation, e.g. in mice lacking cyclin-D2, heterozygous D2+/- mice are resistant to BCR/ABL-induced proliferation, overview; Mus musculus [Anastasiadou 2003]
- genetic analysis of mutations causing myeloid malignancies; Homo sapiens [Anastasiadou 2003]
- His-tagged, partially capped, active, nonmyristoylated c-Abl, E46 through C-terminus, isoform 1b numbering, is produced, GST fusions of c-Abl SH3 and SH2 domains are used, the dual domain SH3-SH2 is expressed from plasmid pTXB1; Homo sapiens [Xiong 2008]
- HYL gene is assigned to chromosome 19; Homo sapiens [Sakano 1994]
- into the pAlterMAX vector; Homo sapiens [Agrawal 2008]
- into the pcDNA3.1 TOPO vector; Homo sapiens [Shimizu 2008]
- into the pcDNA4/TO vector, Lyn118(G2A/C3A)-GFP and Lyn118-GFP are constructed by fusion with GFP obtained from pEGFP-C1; Homo sapiens [Ikeda 2008]
- into the pCR2.1 vector for sequencing; Homo sapiens [Lopez-Herrera 2007]
- into the vector pCDNA3 for transfection of PLC cells; Homo sapiens [Sun 2008]
- is located at chromosome position 1q24-25; Homo sapiens [Kruh 1990]
- isolation and characterisation a cDNA; Homo sapiens [Mitchell 1994]
- isolation and sequence analysis of the gene; Homo sapiens [Hao 1989]
- isolation and sequencing of a full length tyk2 cDNA clone; Homo sapiens [Firmbach-Kraft 1990]
- isolation and structural analysis of murine c-fes cDNA clones; Mus musculus [Wilks 1988]
- isolation of a c-src cDNA clone; Mus musculus [Martinez 1987]
- isolation of a cDNA clone encoding ZAP-70; Homo sapiens [Chan 1992]
- isolation of a full-length cDNA encoding the human homologue of Syk; Homo sapiens [Law 1994]
- isolation of cDNA; Mus musculus, Xenopus laevis, Gallus gallus, Rattus norvegicus [Holtzman 1987, Steele 1989a, Steele 1985, Steele 1990, Schaller 1993, Schaller 1992, Toshima 1995]
- isolation of cDNA encoding tyrosine kinase cyl; Homo sapiens [Partanen 1991]
- isolation of cDNA, expression in COS cells; Homo sapiens [Okano 1995]

References:
[Henkemeyer 1988] Henkemeyer, M.J.; Bennett, R.L.; Gertler, F.B.; Hoffmann, F.M. DNA sequence, structure, and tyrosine kinase activity of the Drosophila melanogaster Abelson proto-oncogene homolog (1988), Mol. Cell. Biol., 8, 843-853.
[Dorai 1991] Dorai, T.; Levy, J.B.; Kang, L.; Brugge, J.S.; Wang, L.H. Analysis of cDNAs of the proto-oncogene c-src: heterogeneity in 5' exons and possible mechanism for the genesis of the 3' end of v-src (1991), Mol. Cell. Biol., 11, 4165-4176.
[Weijland 1996] Weijland, A.; Neubauer, G.; Courtneidge, S.A.; Mann, M.; Wierenga, R.K.; Superti-Furga, G. The purification and characterization of the catalytic domain of Src expressed in Schizosaccharomyces pombe. Comparison of unphosphorylated and tyrosine phosphorylated species (1996), Eur. J. Biochem., 240, 756-764.
[Shibuya 1982] Shibuya, M.; Hanafusa, H. Nucleotide sequence of Fujinami sarcoma virus: evolutionary relationship of its transforming gene with transforming genes of other sarcoma viruses (1982), Cell, 30, 787-795.
[Martinez 1987] Martinez, R.; Mathey-Prevot, B.; Bernards, A.; Baltimore, D. Neuronal pp60c-src contains a six-amino acid insertion relative to its non-neuronal counterpart (1987), Science, 237, 411-415.
[Morton 1996] Morton, C.J.; Pugh, D.J.; Brown, E.L.; Kahmann, J.D.; Renzoni, D.A.; Campbell, I.D. Solution structure and peptide binding of the SH3 domain from human Fyn (1996), Structure, 4, 705-714.
[Semba 1986] Semba, K.; Nishizawa, M.; Miyajima, N.; Yoshida, M.C.; Sukegawa, J.; Yamanashi, Y.; Sasaki, M.; Yamamoto, T.; Toyoshima, K. yes-related protooncogene, syn, belongs to the protein-tyrosine kinase family (1986), Proc. Natl. Acad. Sci. USA, 83, 5459-5463.
[Alcalay 1990] Alcalay, M.; Antolini, F.; Van de Ven, W.J.; Lanfrancone, L.; Grignani, F.; Pelicci, P.G. Characterization of human and mouse c-fes cDNA clones and identification of the 5' end of the gene (1990), Oncogene, 5, 267-275.
[Sukegawa 1987] Sukegawa, J.; Semba, K.; Yamanashi, Y.; Nishizawa, M.; Miyajima, N.; Yamamoto, T.; Toyoshima, K. Characterization of cDNA clones for the human c-yes gene (1987), Mol. Cell. Biol., 7, 41-47.
[Rider 1994] Rider, L.G.; Raben, N.; Miller, L.; Jelsema, C. The cDNAs encoding two forms of the LYN protein tyrosine kinase are expressed in rat mast cells and human myeloid cells (1994), Gene, 138, 219-222.
[Holtzman 1987] Holtzman, D.A.; Cook, W.D.; Dunn, A.R. Isolation and sequence of a cDNA corresponding to a src-related gene expressed in murine hemopoietic cells (1987), Proc. Natl. Acad. Sci. USA, 84, 8325-8329.
[Horita 1998] Horita, D.A.; Baldisseri, D.M.; Zhang, W.; Altieri, A.S.; Smithgall, T.E.; Gmeiner, W.H.; Byrd, R.A. Solution structure of the human Hck SH3 domain and identification of its ligand binding site (1998), J. Mol. Biol., 278, 253-265.
[Steele 1989a] Steele, R.E.; Irwin, M.Y.; Knudsen, C.L.; Collett, J.W.; Fero, J.B. The yes proto-oncogene is present in amphibians and contributes to the maternal RNA pool in the oocyte (1989), Oncogene Res., 4, 223-233.
[Xu 1995] Xu, R.X.; Word, J.M.; Davis, D.G.; Rink, M.J.; Willard, D.H., Jr.; Gampe, R.T., Jr. Solution structure of the human pp60c-src SH2 domain complexed with a phosphorylated tyrosine pentapeptide (1995), Biochemistry, 34, 2107-2121.
[Xu 1997] Xu, W.; Harrison, S.C.; Eck, M.J. Three-dimensional structure of the tyrosine kinase c-Src (1997), Nature, 385, 595-602.
[Steele 1989b] Steele, R.E.; Unger, T.F.; Mardis, M.J.; Fero, J.B. The two Xenopus laevis SRC genes are co-expressed and each produces functional pp60src (1989), J. Biol. Chem., 264, 10649-10653.
[Steele 1985] Steele, R.E. Two divergent cellular src genes are expressed in Xenopus laevis (1985), Nucleic Acids Res., 13, 1747-1761.
[Steele 1990] Steele, R.E.; Deng, J.C.; Ghosn, C.R.; Fero, J.B. Structure and expression of fyn genes in Xenopus laevis (1990), Oncogene, 5, 369-376.
[Wilks 1989a] Wilks, A.F.; Kurban, R.R.; Hovens, C.M.; Ralph, S.J. The application of the polymerase chain reaction to cloning members of the protein tyrosine kinase family (1989), Gene, 85, 67-74.
[Hao 1989] Hao, Q.L.; Heisterkamp, N.; Groffen, J. Isolation and sequence analysis of a novel human tyrosine kinase gene (1989), Mol. Cell. Biol., 9, 1587-1593.
[Wilks 1988] Wilks, A.F.; Kurban, R.R. Isolation and structural analysis of murine c-fes cDNA clones (1988), Oncogene, 3, 289-294.
[Stanley 1991] Stanley, E.; Ralph, S.; McEwen, S.; Boulet, I.; Holtzman, D.A.; Lock, P.; Dunn, A.R. Alternatively spliced murine lyn mRNAs encode distinct proteins (1991), Mol. Cell. Biol., 11, 3399-3406.
[Firmbach-Kraft 1990] Firmbach-Kraft, I.; Byers, M.; Shows, T.; Dalla-Favera, R.; Krolewski, J.J. Tyk2, prototype of a novel class of non-receptor tyrosine kinase genes (1990), Oncogene, 5, 1329-1336.
[Partanen 1991] Partanen, J.; Armstrong, E.; Bergman, M.; Makela, T.P.; Hirvonen, H.; Huebner, K.; Alitalo, K. Cyl encodes a putative cytoplasmic tyrosine kinase lacking the conserved tyrosine autophosphorylation site (Y416src) (1991), Oncogene, 6, 2013-2018.
[Sakano 1994] Sakano, S.; Iwama, A.; Inazawa, J.; Ariyama, T.; Ohno, M.; Suda, T. Molecular cloning of a novel non-receptor tyrosine kinase, HYL (hematopoietic consensus tyrosine-lacking kinase) (1994), Oncogene, 9, 1155-1161.
[Kruh 1990] Kruh, G.D.; Perego, R.; Miki, T.; Aaronson, S.A. The complete coding sequence of arg defines the Abelson subfamily of cytoplasmic tyrosine kinases (1990), Proc. Natl. Acad. Sci. USA, 87, 5802-5806.
[Chan 1992] Chan, A.C.; Iwashima, M.; Turck, C.W.; Weiss, A. ZAP-70: a 70 kd protein-tyrosine kinase that associates with the TCR zeta chain (1992), Cell, 71, 649-662.
[Law 1994] Law, C.L.; Sidorenko, S.P.; Chandran, K.A.; Draves, K.E.; Chan, A.C.; Weiss, A.; Edelhoff, S.; Disteche, C.M.; Clark, E.A. Molecular cloning of human Syk. A B cell protein-tyrosine kinase associated with the surface immunoglobulin M-B cell receptor complex (1994), J. Biol. Chem., 269, 12310-12319.
[Narula 1995] Narula, S.S.; Yuan, R.W.; Adams, S.E.; Green, O.M.; Green, J.; Philips, T.B.; Zydowsky, L.D.; Botfield, M.C.; Hatada, M.; Laird, E.R.; et al. Solution structure of the C-terminal SH2 domain of the human tyrosine kinase Syk complexed with a phosphotyrosine pentapeptide (1995), Structure, 3, 1061-1073.
[Yagi 1994] Yagi, S.; Suzuki, K.; Hasegawa, A.; Okumura, K.; Ra, C. Cloning of the cDNA for the deleted syk kinase homologous to ZAP-70 from human basophilic leukemia cell line (KU812) (1994), Biochem. Biophys. Res. Commun., 200, 28-34.
[Drebin 1995] Drebin, J.A.; Hartzell, S.W.; Griffin, C.; Campbell, M.J.; Niederhuber, J.E. Molecular cloning and chromosomal localization of the human homologue of a B-lymphocyte specific protein tyrosine kinase (blk) (1995), Oncogene, 10, 477-486.
[Islam 1995] Islam, K.B.; Rabbani, H.; Larsson, C.; Sanders, R.; Smith, C.I. Molecular cloning, characterization, and chromosomal localization of a human lymphoid tyrosine kinase related to murine Blk (1995), J. Immunol., 154, 1265-1272.
[Tamagnone 1994] Tamagnone, L.; Lahtinen, I.; Mustonen, T.; Virtaneva, K.; Francis, F.; Muscatelli, F.; Alitalo, R.; Smith, C.I.; Larsson, C.; Alitalo, K. BMX, a novel nonreceptor tyrosine kinase gene of the BTK/ITK/TEC/TXK family located in chromosome Xp22.2 (1994), Oncogene, 9, 3683-3688.
[Chan 1994b] Chan, T.A.; Chu, C.A.; Rauen, K.A.; Kroiher, M.; Tatarewicz, S.M.; Steele, R.E. Identification of a gene encoding a novel protein-tyrosine kinase containing SH2 domains and ankyrin-like repeats (1994), Oncogene, 9, 1253-1259.
[Mitchell 1994] Mitchell, P.J.; Barker, K.T.; Martindale, J.E.; Kamalati, T.; Lowe, P.N.; Page, M.J.; Gusterson, B.A.; Crompton, M.R. Cloning and characterisation of cDNAs encoding a novel non-receptor tyrosine kinase, brk, expressed in human breast tumours (1994), Oncogene, 9, 2383-2390.
[Vasioukhin 1995] Vasioukhin, V.; Serfas, M.S.; Siyanova, E.Y.; Polonskaia, M.; Costigan, V.J.; Liu, B.; Thomason, A.; Tyner, A.L. A novel intracellular epithelial cell tyrosine kinase is expressed in the skin and gastrointestinal tract (1995), Oncogene, 10, 349-357.
[Rowley 1995] Rowley, R.B.; Bolen, J.B.; Fargnoli, J. Molecular cloning of rodent p72Syk. Evidence of alternative mRNA splicing (1995), J. Biol. Chem., 270, 12659-12664.
[Schaller 1993] Schaller, M.D.; Borgman, C.A.; Parson, J.T. Autonomous expression of a noncatalytic domain of the focal adhesion-associated protein tyrosine kinase pp125FAK (1993), Mol. Cell. Biol., 13, 785-791.
[Schaller 1992] Schaller, M.D.; Borgman, C.A.; Cobb, B.S.; Vines, R.R.; Reynolds.A.B.; Parsons, J.T. Pp125FAK a structurally distinctive protein-tyrosine kinase associated with focal adhesions (1992), Proc. Natl. Acad. Sci. USA, 89, 5192-5196.
[Suzuki 1994c] Suzuki, A.; Shioda, N.; Maeda, T.; Tada, M.; Ueno, N. A mouse TGF-beta type I receptor that requires type II receptor for ligand binding (1994), Biochem. Biophys. Res. Commun., 198, 1063-1069.
[Attisano 1992] Attisano, L.; Wrana, J.L.; Cheifetz, S.; Massague, J. Novel activin receptors: distinct genes and alternative mRNA splicing generate a repertoire of serine/threonine kinase receptors (1992), Cell, 68, 97-108.
[Hirayama 1992] Hirayama, T.; Oka, A. Novel protein kinase of Arabidopsis thaliana (APK1) that phosphorylates tyrosine, serine and threonine (1992), Plant Mol. Biol., 20, 653-662.
[Horn 1994] Horn, M.A.; Walker, J.C. Biochemical properties of the autophosphorylation of RLK5, a receptor-like protein kinase from Arabidopsis thaliana (1994), Biochim. Biophys. Acta, 1208, 65-74.
[Okano 1995] Okano, I.; Hiraoka, J.; Otera, H.; Nunoue, K.; Ohashi, K.; Iwashita, S.; Hirai, M.; Mizuno, K. Identification and characterization of a novel family of serine/threonine kinases containing two N-terminal LIM motifs (1995), J. Biol. Chem., 270, 31321-31330.
[Toshima 1995] Toshima, J.; Ohashi, K.; Okano, I.; Nunoue, K.; Kishioka, M.; Kuma, K.; Miyata, T.; Hirai, M.; Baba, T.; Mizuno, K. Identification and characterization of a novel protein kinase, TESK1, specifically expressed in testicular germ cells (1995), J. Biol. Chem., 270, 31331-31337.
[Sithanandam 1990] Sithanandam, G.; Kolch, W.; Duh, F.M.; Rapp, U.R. Complete coding sequence of a human B-raf cDNA and detection of B-raf protein kinase with isozyme specific antibodies (1990), Oncogene, 5, 1775-1780.
[Lin 2005a] Lin, X.; Ayrapetov, M.K.; Lee, S.; Parang, K.; Sun, G. Probing the communication between the regulatory and catalytic domains of a protein tyrosine kinase, Csk (2005), Biochemistry, 44, 1561-1567.
[Nore 2003] Nore, B.F.; Mattsson, P.T.; Antonsson, P.; Backesjo, C.M.; Westlund, A.; Lennartsson, J.; Hansson, H.; Low, P.; Ronnstrand, L.; Smith, C.I. Identification of phosphorylation sites within the SH3 domains of Tec family tyrosine kinases (2003), Biochim. Biophys. Acta, 1645, 123-132.
[Lucet 2006] Lucet, I.S.; Fantino, E.; Styles, M.; Bamert, R.; Patel, O.; Broughton, S.E.; Walter, M.; Burns, C.J.; Treutlein, H.; Wilks, A.F.; Rossjohn, J. The structural basis of Janus kinase 2 inhibition by a potent and specific pan-Janus kinase inhibitor (2006), Blood, 107, 176-183.
[Ruschel 2004] Ruschel, A.; Ullrich, A. Protein tyrosine kinase Syk modulates EGFR signalling in human mammary epithelial cells (2004), Cell. Signal., 16, 1249-1261.
[Clark 2005] Clark, D.D.; Peterson, B.R. Fluorescence-based cloning of a protein tyrosine kinase with a yeast tribrid system (2005), ChemBioChem, 6, 1442-1448.
[Anastasiadou 2003] Anastasiadou, E.; Schwaller, J. Role of constitutively activated protein tyrosine kinases in malignant myeloproliferative disorders: an update (2003), Curr. Opin. Hematol., 10, 40-48.
[Tsai 2005] Tsai, W.B.; Zhang, X.; Sharma, D.; Wu, W.; Kinsey, W.H. Role of Yes kinase during early zebrafish development (2005), Dev. Biol., 277, 129-141.
[Lamant 2003] Lamant, L.; Gascoyne, R.D.; Duplantier, M.M.; Armstrong, F.; Raghab, A.; Chhanabhai, M.; Rajcan-Separovic, E.; Raghab, J.; Delsol, G.; Espinos, E. Non-muscle myosin heavy chain (MYH9): a new partner fused to ALK in anaplastic large cell lymphoma (2003), Genes Chromosomes Cancer, 37, 427-432.
[Kim 2003a] Kim, J.; Ogata, Y.; Feldman, R.A. Fes tyrosine kinase promotes survival and terminal granulocyte differentiation of factor-dependent myeloid progenitors (32D) and activates lineage-specific transcription factors (2003), J. Biol. Chem., 278, 14978-14984.
[Lin 2003] Lin, X.; Lee, S.; Sun, G. Functions of the activation loop in Csk protein-tyrosine kinase (2003), J. Biol. Chem., 278, 24072-24077.
[Mahabeleshwar 2003a] Mahabeleshwar, G.H.; Kundu, G.C. Tyrosine kinase p56lck regulates cell motility and nuclear factor kappaB-mediated secretion of urokinase type plasminogen activator through tyrosine phosphorylation of IkappaBalpha following hypoxia/reoxygenation (2003), J. Biol. Chem., 278, 52598-52612.
[Puder 2005] Puder, C.; Wagner, K.; Vettermann, R.; Hauptmann, R.; Potterat, O. Terphenylquinone inhibitors of the Src protein tyrosine kinase from Stilbella sp (2005), J. Nat. Prod., 68, 323-326.
[Laurent 2004] Laurent, C.E.; Delfino, F.J.; Cheng, H.Y.; Smithgall, T.E. The human c-Fes tyrosine kinase binds tubulin and microtubules through separate domains and promotes microtubule assembly (2004), Mol. Cell. Biol., 24, 9351-9358.
[Meyn 2005] Meyn, M.A., 3rd; Schreiner, S.J.; Dumitrescu, T.P.; Nau, G.J.; Smithgall, T.E. Src family kinase activity is required for murine embryonic stem cell growth and differentiation (2005), Mol. Pharmacol., 68, 1320-1330.
[Lee 2003] Lee, S.; Lin, X.; Nam, N.H.; Parang, K.; Sun, G. Determination of the substrate-docking site of protein tyrosine kinase C-terminal Src kinase (2003), Proc. Natl. Acad. Sci. USA, 100, 14707-14712.
[Ayrapetov 2003] Ayrapetov, M.K.; Lee, S.; Sun, G. Expression, purification, and biochemical characterization of Chk, a soluble protein tyrosine kinase (2003), Protein Expr. Purif., 29, 148-155.
[Camara-Artigas 2007] Camara-Artigas, A.; Palencia, A.; Martinez, J.C.; Luque, I.; Gavira, J.A.; Garcia-Ruiz, J.M. Crystallization by capillary counter-diffusion and structure determination of the N114A mutant of the SH3 domain of Abl tyrosine kinase complexed with a high-affinity peptide ligand (2007), Acta Crystallogr. Sect. D, 63, 646-652.
[Gnemmi 2007] Gnemmi, I.; Scotti, C.; Cappelletti, D.; Canonico, P.L.; Condorelli, F.; Rosano, C. Expression, purification and preliminary crystallographic studies on the catalytic region of the nonreceptor tyrosine kinase Fes (2007), Acta Crystallogr. Sect. F, 63, 18-20.
[Kasprzycka 2006] Kasprzycka, M.; Majewski, M.; Wang, Z.J.; Ptasznik, A.; Wysocka, M.; Zhang, Q.; Marzec, M.; Gimotty, P.; Crompton, M.R.; Wasik, M.A. Expression and oncogenic role of Brk (PTK6/Sik) protein tyrosine kinase in lymphocytes (2006), Am. J. Pathol., 168, 1631-1641.
[Kemble 2006] Kemble, D.J.; Wang, Y.H.; Sun, G. Bacterial expression and characterization of catalytic loop mutants of SRC protein tyrosine kinase (2006), Biochemistry, 45, 14749-14754.
[Tang 2007] Tang, X.; Feng, Y.; Ye, K. Src-family tyrosine kinase fyn phosphorylates phosphatidylinositol 3-kinase enhancer-activating Akt, preventing its apoptotic cleavage and promoting cell survival (2007), Cell Death Differ., 14, 368-377.
[Xu 2007] Xu, D.; Kishi, H.; Kawamichi, H.; Kajiya, K.; Takada, Y.; Kobayashi, S. Involvement of Fyn tyrosine kinase in actin stress fiber formation in fibroblasts (2007), FEBS Lett., 581, 5227-5233.
[Jing 2007] Jing, Y.; Wang, M.; Tang, W.; Qi, T.; Gu, C.; Hao, S.; Zeng, X. c-Abl tyrosine kinase activates p21 transcription via interaction with p53 (2007), J. Biochem., 141, 621-626.
[Liu 2006] Liu, H.; Nakazawa, T.; Tezuka, T.; Yamamoto, T. Physical and functional interaction of Fyn tyrosine kinase with a brain-enriched Rho GTPase-activating protein TCGAP (2006), J. Biol. Chem., 281, 23611-23619.
[Tanos 2006] Tanos, B.; Pendergast, A.M. Abl tyrosine kinase regulates endocytosis of the epidermal growth factor receptor (2006), J. Biol. Chem., 281, 32714-32723.
[Chong 2006] Chong, Y.P.; Chan, A.S.; Chan, K.C.; Williamson, N.A.; Lerner, E.C.; Smithgall, T.E.; Bjorge, J.D.; Fujita, D.J.; Purcell, A.W.; Scholz, G.; Mulhern, T.D.; Cheng, H.C. C-terminal Src kinase-homologous kinase (CHK), a unique inhibitor inactivating multiple active conformations of Src family tyrosine kinases (2006), J. Biol. Chem., 281, 32988-32999.
[Lee 2006] Lee, S.; Ayrapetov, M.K.; Kemble, D.J.; Parang, K.; Sun, G. Docking-based substrate recognition by the catalytic domain of a protein tyrosine kinase, C-terminal Src kinase (Csk) (2006), J. Biol. Chem., 281, 8183-8189.
[Rider 2007] Rider, L.; Shatrova, A.; Feener, E.P.; Webb, L.; Diakonova, M. JAK2 tyrosine kinase phosphorylates PAK1 and regulates PAK1 activity and functions (2007), J. Biol. Chem., 282, 30985-30996.
[Beacham 2007] Beacham, D.; Ahn, M.; Catterall, W.A.; Scheuer, T. Sites and molecular mechanisms of modulation of Na(V)1.2 channels by Fyn tyrosine kinase (2007), J. Neurosci., 27, 11543-11551.
[Szigligeti 2006] Szigligeti, P.; Neumeier, L.; Duke, E.; Chougnet, C.; Takimoto, K.; Lee, S.M.; Filipovich, A.H.; Conforti, L. Signalling during hypoxia in human T lymphocytes - critical role of the src protein tyrosine kinase p56Lck in the O2 sensitivity of Kv1.3 channels (2006), J. Physiol., 573, 357-370.
[Nagar 2006] Nagar, B.; Hantschel, O.; Seeliger, M.; Davies, J.M.; Weis, W.I.; Superti-Furga, G.; Kuriyan, J. Organization of the SH3-SH2 unit in active and inactive forms of the c-Abl tyrosine kinase (2006), Mol. Cell, 21, 787-798.
[Lopez-Herrera 2007] Lopez-Herrera, G.; Berron-Ruiz, L.; Mogica-Martinez, D.; Espinosa-Rosales, F.; Santos-Argumedo, L. Characterization of Brutons tyrosine kinase mutations in Mexican patients with X-linked agammaglobulinemia (2007), Mol. Immunol., 45, 1094-1098.
[Sirvent 2007] Sirvent, A.; Boureux, A.; Simon, V.; Leroy, C.; Roche, S. The tyrosine kinase Abl is required for Src-transforming activity in mouse fibroblasts and human breast cancer cells (2007), Oncogene, 26, 7313-7323.
[Lacour 2006] Lacour, S.; Doublet, P.; Obadia, B.; Cozzone, A.J.; Grangeasse, C. A novel role for protein-tyrosine kinase Etk from Escherichia coli K-12 related to polymyxin resistance (2006), Res. Microbiol., 157, 637-641.
[Li 2009] Li, M.; Luraghi, P.; Amour, A.; Qian, X.D.; Carter, P.S.; Clark, C.J.; Deakin, A.; Denyer, J.; Hobbs, C.I.; Surby, M.; Patel, V.K.; Schaefer, E.M. Kinetic assay for characterization of spleen tyrosine kinase activity and inhibition with recombinant kinase and crude cell lysates (2009), Anal. Biochem., 384, 56-67.
[Murayama 2008] Murayama, K.; Kato-Murayama, M.; Mishima, C.; Akasaka, R.; Shirouzu, M.; Fukui, Y.; Yokoyama, S. Crystal structure of the Brutons tyrosine kinase PH domain with phosphatidylinositol (2008), Biochem. Biophys. Res. Commun., 377, 23-28.
[Xiong 2008] Xiong, X.; Cui, P.; Hossain, S.; Xu, R.; Warner, B.; Guo, X.; An, X.; Debnath, A.K.; Cowburn, D.; Kotula, L. Allosteric inhibition of the nonMyristoylated c-Abl tyrosine kinase by phosphopeptides derived from Abi1/Hssh3bp1 (2008), Biochim. Biophys. Acta, 1783, 737-747.
[Sun 2008] Sun, C.K.; Man, K.; Ng, K.T.; Ho, J.W.; Lim, Z.X.; Cheng, Q.; Lo, C.M.; Poon, R.T.; Fan, S.T. Proline-rich tyrosine kinase 2 (Pyk2) promotes proliferation and invasiveness of hepatocellular carcinoma cells through c-Src/ERK activation (2008), Carcinogenesis, 29, 2096-2105.
[Perez de Diego 2008] Perez de Diego, R.; Lopez-Granados, E.; Rivera, J.; Ferreira, A.; Fontan, G.; Bravo, J.; Garcia Rodriguez, M.C.; Bolland, S. Naturally occurring Brutons tyrosine kinase mutations have no dominant negative effect in an X-linked agammaglobulinaemia cellular model (2008), Clin. Exp. Immunol., 152, 33-38.
[Lee 2008a] Lee, D.C.; Zheng, J.; She, Y.M.; Jia, Z. Structure of Escherichia coli tyrosine kinase Etk reveals a novel activation mechanism (2008), EMBO J., 27, 1758-1766.
[Ikeda 2008] Ikeda, K.; Nakayama, Y.; Togashi, Y.; Obata, Y.; Kuga, T.; Kasahara, K.; Fukumoto, Y.; Yamaguchi, N. Nuclear localization of Lyn tyrosine kinase mediated by inhibition of its kinase activity (2008), Exp. Cell Res., 314, 3392-3404.
[Shimizu 2008] Shimizu, A.; Mammoto, A.; Italiano, J.E.; Pravda, E.; Dudley, A.C.; Ingber, D.E.; Klagsbrun, M. ABL2/ARG tyrosine kinase mediates SEMA3F-induced RhoA inactivation and cytoskeleton collapse in human glioma cells (2008), J. Biol. Chem., 283, 27230-27238.
[Williams 2009] Williams, N.K.; Lucet, I.S.; Klinken, S.P.; Ingley, E.; Rossjohn, J. Crystal structures of the Lyn protein tyrosine kinase domain in its apo- and inhibitor-bound state (2009), J. Biol. Chem., 284, 284-291.
[Agrawal 2008] Agrawal, R.; Carpino, N.; Tsygankov, A. TULA proteins regulate activity of the protein tyrosine kinase Syk (2008), J. Cell. Biochem., 104, 953-964.
[Amanchy 2008] Amanchy, R.; Zhong, J.; Molina, H.; Chaerkady, R.; Iwahori, A.; Kalume, D.E.; Gr?nborg, M.; Joore, J.; Cope, L.; Pandey, A. Identification of c-Src tyrosine kinase substrates using mass spectrometry and peptide microarrays (2008), J. Proteome Res., 7, 3900-3910.
[Lee 2009b] Lee, W.H.; Liu, F.H.; Lin, J.Y.; Huang, S.Y.; Lin, H.; Liao, W.J.; Huang, H.M. JAK pathway induction of c-Myc critical to IL-5 stimulation of cell proliferation and inhibition of apoptosis (2009), J. Cell. Biochem., 106, 929-936.
[Yang 2010] Yang, X.; Kinoshita, T.; Gouda, M.; Yokota, K.; Tada, T. A silent mutation made possible efficient production of active human Frk tyrosine kinase in Escherichia coli (2010), Biosci. Biotechnol. Biochem., 74, 125-128.
[Chan 2011] Chan, W.; Wise, S.; Kaufman, M.; Ahn, Y.; Ensinger, C.; Haack, T.; Hood, M.; Jones, J.; Lord, J.; Lu, W.; Miller, D.; Patt, W.; Smith, B.; Petillo, P.; Rutkoski, T.; Telikepalli, H.; Vogeti, L.; Yao, T.; Chun, L.; Clark, R.; Evangelista, P.; Gavrilescu, L Conformational control inhibition of the BCR-ABL1 tyrosine kinase, including the gatekeeper T315I mutant, by the switch-control inhibitor DCC-2036 (2011), Cancer Cell, 19, 556-568.
[Hill 2011] Hill, Z.B.; Perera, B.G.; Maly, D.J. Bivalent inhibitors of the tyrosine kinases ABL and SRC: determinants of potency and selectivity (2011), Mol. Biosyst., 7, 447-456.
[Levinson 2012] Levinson, N.; Boxer, S. Structural and spectroscopic analysis of the kinase inhibitor bosutinib and an isomer of bosutinib binding to the Abl tyrosine kinase domain (2012), PLoS ONE, 7, e29828.
[Badger 2016] Badger, J.; Grover, P.; Shi, H.; Panjarian, S.B.; Engen, J.R.; Smithgall, T.E.; Makowski, L. c-Abl tyrosine kinase adopts multiple active conformational states in solution (2016), Biochemistry, 55, 3251-3260.
[Wu 2015] Wu, Y.; Span, L.M.; Nygren, P.; Zhu, H.; Moore, D.T.; Cheng, H.; Roder, H.; DeGrado, W.F.; Bennett, J.S. The tyrosine kinase c-Src specifically binds to the active integrin alphaIIbbeta3 to initiate outside-in signaling in platelets (2015), J. Biol. Chem., 290, 15825-15834.
[Aleem 2015] Aleem, S.U.; Craddock, B.P.; Miller, W.T. Constitutive activity in an ancestral form of Abl tyrosine kinase (2015), PLoS ONE, 10, e0131062.